MCAM (melanoma cell adhesion molecule (H blood group))
Gallus gallus, PhosphoSitePlus regulatory sites

Protein type: Cell adhesion; Membrane protein, integral
UniProt: NP_001004768

Modified sites with a known effect (1):
- S594 phosphorylation: KNVVEVKsDKLSEEA | process: cytoskeletal reorganization | PMID 17982057
